ferrichrome A biosynthesis

Organisms with evidence: Homo sapiens, Enterococcus faecalis, Mycosarcoma maydis, Saccharomyces cerevisiae, Arabidopsis thaliana, Haloferax volcanii, Methanothermococcus thermolithotrophicus, Pseudomonas putida, Pseudomonas aeruginosa PAO1
Source: MetaCyc
The source copy stores no step order; order and directions below are inferred from shared metabolites.

Reactions in order:
1. acetoacetyl-CoA + H2O + acetyl-CoA <=> H+ + coenzyme A + (S)-3-hydroxy-3-methylglutaryl-CoA (EC 2.3.3.10; HYDROXYMETHYLGLUTARYL-COA-SYNTHASE-RXN)
   enzyme: hydroxymethylglutaryl-CoA synthase [Homo sapiens], encoded by HMGCS1 (Q01581), HMGCS2 (P54868)
   enzyme: hydroxymethylglutaryl-CoA synthase [Enterococcus faecalis], encoded by mvaS (Q9FD71); cofactors: Mg2+
   enzyme: hydroxymethyl glutaryl-CoA synthase [Ustilago maydis], encoded by Hcs1 (UMAG_05362)
   enzyme: hydroxymethylglutaryl-CoA synthase [Saccharomyces cerevisiae], encoded by hmgS (YML126C); inhibited by Cd2+, 2-bromoacetyl CoA, acetoacetyl-CoA (competitive), (S)-3-hydroxy-3-methylglutaryl-CoA (competitive), phenylarsenious oxide, coenzyme A, N-ethylmaleimide, p-chloromercuribenzoate, arsenite
   enzyme: hydroxymethylglutaryl CoA synthase [Arabidopsis thaliana], encoded by BAP1 (At4g11820)
   enzyme: hydroxymethylglutaryl-CoA synthase [Haloferax volcanii], encoded by hmgB (HVO_2419)
   enzyme: hydroxymethylglutaryl-CoA synthase [Methanothermococcus thermolithotrophicus], encoded by hmgS (A0A384E143)
2. (S)-3-hydroxy-3-methylglutaryl-CoA <=> H2O + 3-methylglutaconyl-CoA (EC 4.2.1.18; METHYLGLUTACONYL-COA-HYDRATASE-RXN)
   enzyme: methylglutaconyl-CoA hydratase, mitochondrial [Homo sapiens], encoded by AUH (Q13825)
   enzyme: methylglutaconyl-CoA hydratase [Ustilago maydis], encoded by Fer4 (UMAG_01433)
   enzyme: 3-methylglutaconyl-CoA hydratase [Pseudomonas putida], encoded by liuC (Q88FM3)
3. L-ornithine + oxygen + NADPH => N5-hydroxy-L-ornithine + H2O + NADP+ (EC 1.14.13.195; RXN-11128)
   enzyme: L-ornithine 5-monooxygenase [Pseudomonas aeruginosa], encoded by pvdA (PA2386)
   enzyme: L-ornithine 5-monooxygenase [Ustilago maydis], encoded by Sid1 (UMAG_10188)
4. 3-methylglutaconyl-CoA + N5-hydroxy-L-ornithine => methylglutaconyl hydroxy ornithine + coenzyme A (EC 3.5.1.-; RXN-15950)
   enzyme: N-hydroxyornithine acylase [Ustilago maydis], encoded by Fer5 (UMAG_01432)
   follows step 2
5. 3 methylglutaconyl hydroxy ornithine + 3 ATP + glycine + 2 L-serine + Fe3+ => ferrichrome A + 3 AMP + 3 diphosphate + 3 H2O + 3 H+ (EC 6.3.2.-; RXN-15951)
   enzyme: ferrichrome A synthetase [Ustilago maydis], encoded by Fer3 (UMAG_01434)

Genes (14): HMGCS1, HMGCS2, mvaS, Hcs1, hmgS, BAP1, hmgB, AUH, Fer4, liuC, pvdA, Sid1, Fer5, Fer3

Identifier: PWY-7571
Pathway class: Siderophore and Metallophore Biosynthesis
Expected taxonomic range: Fungi
